Text mining of the figure suggests these Homo sapiens genes: MAL, CIT, C2, C3
Text mining of the figure suggests these Mus musculus genes: Mal, Cit, oh, Dh, H2, H1, H3, C2, C3

Caption: The diagram on the right summarizes positions that are typically monitored by NMR to estimate hepatic fluxes. (Note that all H and C positions are potentially labeled with this combination of tracers.) Glucose labeling from heavy water (2H2O) allows discrimination between contributions of glycogen, glycerol and TCA cycle intermediates towards endogenous glucose production (EGP). By introduction of 13C labeled gluconeogenic precursors such as [U-13C3]propionate (or [U-13C3]lactate), the TCA cycle intermediates become labeled, and subsequently, distinct 13C labeling patterns are transferred into glucose molecules by means of the gluconeogenic pathway (only carbons 1,2,3 of glucose were considered here for simplicity). These isotopomers indicate contributions from anaplerotic, cataplerotic and TCA cycle fluxes. Finally, infusion of [3,4-13C2]glucose at a known rate followed by measurement of tracer dilution allows estimation of endogenous glucose rate of appearance (EndoRa) and therefore conversion of relative to absolute fluxes in vivo. This final step is unnecessary for ex vivo and in vitro experiments where total glucose output can be measured without tracers.
Paper: Simultaneous tracers and a unified model of positional and mass isotopomers for quantification of metabolic flux in liver. Stanislaw Deja, et al. Metab Eng. ;59:1-14. PMC7108978, F2
Pathway figure: Simultaneous utilization of 2H and 13C tracers provides insights into distinct pathways of hepatic metabolism
